NRG-ERBB4-PI3K signaling pathway
KEGG network element N01163, Homo sapiens
Type: Reference

Definition
NRG -> ERBB4 -> PI3K -> PIP3 -> AKT

Steps
Step 1: NRG (NRG1, NRG2, NRG3, NRG4) activates ERBB4.
Step 2: ERBB4 activates PI3K (PIK3CA, PIK3CB, PIK3CD).
Step 3: PI3K leads to PIP3 (Phosphatidylinositol-3, 4, 5-trisphosphate).
Step 4: PIP3 activates AKT (AKT1, AKT2, AKT3).

Metabolites
  Phosphatidylinositol-3,4,5-trisphosphate (C05981)

Genes
  NRG1; neuregulin 1 (GeneID 3084)
  NRG2; neuregulin 2 (GeneID 9542)
  NRG3; neuregulin 3 (GeneID 10718)
  NRG4; neuregulin 4 (GeneID 145957)
  ERBB4; erb-b2 receptor tyrosine kinase 4 (GeneID 2066)
  PIK3CA; phosphatidylinositol-4,5-bisphosphate 3-kinase catalytic subunit alpha (GeneID 5290)
  PIK3CB; phosphatidylinositol-4,5-bisphosphate 3-kinase catalytic subunit beta (GeneID 5291)
  PIK3CD; phosphatidylinositol-4,5-bisphosphate 3-kinase catalytic subunit delta (GeneID 5293)
  AKT1; AKT serine/threonine kinase 1 (GeneID 207)
  AKT2; AKT serine/threonine kinase 2 (GeneID 208)
  AKT3; AKT serine/threonine kinase 3 (GeneID 10000)

Network maps
  NRG-ERBB signaling (nt06543)
  Amyotrophic lateral sclerosis (nt06464)

Pathways
  ErbB signaling pathway (hsa04012)

References
  Mei L and Nave KA. Neuregulin-ERBB signaling in the nervous system and neuropsychiatric diseases. Neuron 83:27-49 (2014) doi:10.1016/j.neuron.2014.06.007
  Liang X et al. Activation of NRG1-ERBB4 signaling potentiates mesenchymal stem cell-mediated myocardial repairs following myocardial infarction. Cell Death Dis 6:e1765 (2015) doi:10.1038/cddis.2015.91
  Xie F et al. Association of PSD-95 with ErbB4 facilitates neuregulin signaling in cerebellar granule neurons in culture. J Neurochem 100:62-72 (2007) doi:10.1111/j.1471-4159.2006.04182.x
  Vasti C and Hertig CM. Neuregulin-1/erbB activities with focus on the susceptibility of the heart to anthracyclines. World J Cardiol 6:653-62 (2014) doi:10.4330/wjc.v6.i7.653
